KDM1A (Homo sapiens): relations recorded in Comparative Toxicogenomics Database
Pathway Commons computed the links between genes from records about chemicals. Many just mean that two genes share a chemical or a treatment in the cited papers.

KDM1A changes the state of DNMT1; MLH1 [PMID 25043185].
KDM1A controls expression of CRYM [PMID 29581250]; KLK3 [PMID 16079795, 29581250]; LCP1 [PMID 29581250]; MAP2 [PMID 29581250]; MLH1 [PMID 25043185]; MYO1B [PMID 29581250]; SLC22A3 [PMID 29581250]; TMCC3 [PMID 29581250].
KDM1A has its expression controlled by INS [PMID 28628672].
KDM1A has its state changed by ABCB1 [PMID 25728017, 28903495]; ALAD [PMID 16341691, 19515364, 20510440, 28903495, 30025905, 30081045]; ALDH2 [PMID 28212632, 28903495]; BACH1 [PMID 28903495, 36096218]; CXCL8 [PMID 26149760, 28238931]; GCLM [PMID 25728017, 28903495]; GSTT1 [PMID 25728017, 28903495]; HECTD4 [PMID 28212632, 28903495]; HSPA1A [PMID 26149760, 31730894]; MT2A [PMID 22005883, 28903495]; MYL2 [PMID 28212632, 28903495]; SLC11A2 [PMID 25483413, 28903495]; SLC4A7 [PMID 17687451, 28903495]; STIM1 [PMID 24953315, 28903495]; TRPC1 [PMID 24953315, 28903495]; VDR [PMID 19515364, 20692022, 23433214, 28903495].
KDM1A is affected by 2,2',4,4'-Tetrabromodiphenyl ether [PMID 31675489]; 2,4,6-tribromophenol [PMID 31675489]; 2,4-dibromophenyl 2,4,6-tribromophenyl ether [PMID 31675489]; 3,3',5,5'-tetrabromobisphenol A [PMID 31675489]; 3-isobutyl-1-methyl-7H-xanthine [PMID 28628672]; Arsenic Trioxide [PMID 25815518]; Copper [PMID 20971185]; Cuprizon [PMID 34122009]; FR900359 [PMID 37730182]; Lactic Acid [PMID 30851411]; N-benzyloxycarbonyl-L-leucyl-L-leucyl-L-leucinal [PMID 29581250]; PhIP [PMID 17468514]; Polyamines analog [PMID 17463086, 19934284]; SP2509 [PMID 29581250]; all-trans-retinoic acid [PMID 17310985, 22906706, 33167477]; benzo[a]pyrene [PMID 17468514, 26149760, 27901495]; berberine [PMID 27311644]; biguanides [PMID 17463086]; biphenyl-4-amine [PMID 17468514]; bisphenol A [PMID 30903817, 31601247, 33376534, 37567409]; bisphenol F [PMID 28628672]; calcitriol [PMID 16002434]; carbamazepine [PMID 25979313]; cobalt dichloride [PMID 19320972]; copper(II) sulfate [PMID 19549813].
KDM1A is affected by coumarin [PMID 35688186]; coumestrol [PMID 19167446]; cyclophosphamide [PMID 22007908]; decabromodiphenyl ether [PMID 31675489]; desferrioxamine B [PMID 23483119]; dexamethasone [PMID 28628672]; dioxygen [PMID 25043185]; fulvestrant [PMID 31601247]; haloperidol [PMID 34122009]; indometacin [PMID 28628672]; ivermectin [PMID 32959892]; lead(0) [PMID 28903495]; methyl methanesulfonate [PMID 23649840]; nitric oxide [PMID 23546878]; perfluorooctanoic acid [PMID 26879310]; valproic acid [PMID 19101580, 25815518].
KDM1A is in a complex with ACTB; CENPF; CENPK; ESR1; MLH1; RCOR1 [PMID 11102443, 11171972, 11207365, 12032298, 12493763, 12700765 and 3 more]; ZNF217 [PMID 11171972, 12493763, 12700765, 16079794, 16140033].